MRTFB (MKL/myocardin-like 2)
Signalling relations curated in SPIKE. Organism: Homo sapiens.

- Interacts with: SMAD7 (Y2H) [PMID 15231748]; SMAD1 (Y2H) [PMID 15231748]; SIAH1 (IP) [PMID 16713569]; SRF (Y2H) [PMID 17145710]; MRTFA (Y2H) [PMID 17145710]